Increase, Plasma vitellogenin concentrations
Key event 220, AOP-Wiki

Level of organisation: Organ
Organ: blood plasma
Component: object vitellogenins (D014819), action increased
Upstream events: Increase, Vitellogenin synthesis in liver
Downstream events: Increase, Renal pathology due to VTG deposition; Impaired development of, Reproductive organs

Part of:
- Estrogen receptor agonism leading to reproductive dysfunction (AOP 29, as key event)
- ER agonism leading to reduced survival due to renal failure (AOP 53, as key event)
- Estrogen receptor agonism leading to reduced survival and population growth due to renal failure (AOP 536, as key event)
- Estrogen receptor agonism leads to reduced fecundity via increased vitellogenin in the liver (AOP 537, as key event)

How it works:
Vitellogenins are large serum phospholipoglycoprotein that are encoded by a family of paralog genes whose number varies in the different vertebrate lineages resulting in numerous isoforms (Wahli, 1988). Vtg is synthesized in the liver and is secreted into the blood as ~500 kDa homodimers which circulate to the ovaries for uptake and bind to receptors on the surface of growing oocytes (Wallace, 1985).

How it is measured or detected:
Vitellogenin concentrations in plasma are typically measured using enzyme linked immunosorbent assay (ELISA; e.g., Denslow et al., 1999; Holbech et al., 2001). Less specific and/or sensitive assays such as determination of alkali-labile phosphoprotein (e.g., Kramer et al., 1998) and Western blotting (e.g., Heppell et al., 1995) may also be used.
There are also several standardized test guidelines that measure vtg including: Fish Short Term Reproduction Assay (OECD, 2009a), 21-day Fish Assay (OECD, 2009b); Fish Sexual Development Test (OECD, 2011), Medaka Extended One Generation Reproduction Test (OECD, 2015a). Measurement of vtg is also an optional parameter in the Larval Amphibian Growth and Development Assay (OECD, 2015b). The US Environmental Protection Agency (EPA) has similar standardized guidelines (US EPA, 2009, US EPA, 2014) as does the EU as part of the Guidance For The Identification Of Endocrine Disruptors In The Context Of Regulations (EC 2013, EC 2018).

Taxonomic applicability:
Taxonomic applicability: Oviparous vertebrates synthesize yolk precursor proteins that are transported in the circulation for uptake by developing oocytes. Many invertebrates also synthesize vitellogenins that are taken up into developing oocytes via active transport mechanisms. However, invertebrate vitellogenins are transported in hemolymph or via other transport mechanisms rather than plasma.
Life stage: This KE is applicable to all life stages following the differentiation of the liver. Embryos prior to liver differentiation should not be included.
Sex: This KE is applicable to both sexes.

References:
- Denslow, N. D., Chow, M. C., Kroll, K. J., & Green, L. (1999). Vitellogenin as a biomarker of exposure for estrogen or estrogen mimics. Ecotoxicology, 8, 385-398.
- Heppell, S. A., Denslow, N. D., Folmar, L. C., & Sullivan, C. V. (1995). Universal assay of vitellogenin as a biomarker for environmental estrogens. Environmental Health Perspectives, 103(suppl 7), 9-15.
- Holbech, H., Andersen, L., Petersen, G. I., Korsgaard, B., Pedersen, K. L., & Bjerregaard, P. (2001). Development of an ELISA for vitellogenin in whole body homogenate of zebrafish (Danio rerio). Comparative Biochemistry and Physiology Part C: Toxicology & Pharmacology, 130(1), 119-131.
- Kramer, V., Miles-Richardson, S., Pierens, S., & Giesy, J. (1998). Reproductive impairment and induction of alkaline-labile phosphate, a biomarker of estrogen exposure, in fathead minnows (Pimephales promelas) exposed to waterborne 17β-estradiol. Aquatic Toxicology, 40(4), 335-360.
- Wahli, W. (1988). Evolution and expression of vitellogenin genes. Trends in Genetics, 4(8), 227-232.
- Wallace, R. A. (1985). Vitellogenesis and oocyte growth in nonmammalian vertebrates. Oogenesis, 127-177.